Class: enzyme

Members:
- phosphodiesterase 1A: PDE1A (phosphodiesterase 1A)
- phosphodiesterase 1B: PDE1B (phosphodiesterase 1B)
- phosphodiesterase 1C: PDE1C (phosphodiesterase 1C)
- phosphodiesterase 2A: PDE2A (phosphodiesterase 2A)
- phosphodiesterase 3A: PDE3A (phosphodiesterase 3A)
- phosphodiesterase 3B: PDE3B (phosphodiesterase 3B)
- phosphodiesterase 4A: PDE4A (phosphodiesterase 4A)
- phosphodiesterase 4B: PDE4B (phosphodiesterase 4B)
- phosphodiesterase 4C: PDE4C (phosphodiesterase 4C)
- phosphodiesterase 4D: PDE4D (phosphodiesterase 4D)
- phosphodiesterase 5A: PDE5A (phosphodiesterase 5A)
- phosphodiesterase 6A: PDE6A (phosphodiesterase 6A)
- phosphodiesterase 6B: PDE6B (phosphodiesterase 6B)
- phosphodiesterase 6C: PDE6C (phosphodiesterase 6C)
- phosphodiesterase 6D: PDE6D (phosphodiesterase 6D)
- phosphodiesterase 6G: PDE6G (phosphodiesterase 6G)
- phosphodiesterase 6H: PDE6H (phosphodiesterase 6H)
- phosphodiesterase 7A: PDE7A (phosphodiesterase 7A)
- phosphodiesterase 7B: PDE7B (phosphodiesterase 7B)
- phosphodiesterase 8A: PDE8A (phosphodiesterase 8A)
- phosphodiesterase 8B: PDE8B (phosphodiesterase 8B)
- phosphodiesterase 9A: PDE9A (phosphodiesterase 9A)
- phosphodiesterase 10A: PDE10A (phosphodiesterase 10A)
- phosphodiesterase 11A: PDE11A (phosphodiesterase 11A)

Target family: Phosphodiesterases, 3',5'-cyclic nucleotide (PDEs)